Organism: Homo sapiens
Source: PhosphoSitePlus regulatory sites

Modified sites with a known effect (1):
- Y239 phosphorylation: GEELTICyLDMLMTS | domain SET | function: methylation; enzymatic activity, induced | note: induces histone methylation | PMID 16805913

Protein: SMYD3 (SET and MYND domain containing 3)
Protein type: EC 2.1.1.43; METHYLTRANSFERASE; Methyltransferase; Methyltransferase, protein lysine; UBIQUITIN LIGASE; Ubiquitin ligase
UniProt: Q9H7B4
